Riboflavin biosynthesis in Salmonella typhimurium (strain LT2 / SGSC1412 / ATCC 700720)

Class: Cofactor biosynthesis

Sub-pathway: 2-hydroxy-3-oxobutyl phosphate from D-ribulose 5-phosphate
Step 1 of 1: 3,4-dihydroxy-2-butanone 4-phosphate synthase, gene ribB (STM3195), UniProt P66032, EC 4.1.99.12
  D-ribulose 5-phosphate = (2S)-2-hydroxy-3-oxobutyl phosphate + formate + H(+) [RHEA:18457]
  Cofactors: Mg(2+), Mn(2+)
  Function: Catalyzes the conversion of D-ribulose 5-phosphate to formate and 3,4-dihydroxy-2-butanone 4-phosphate.
  Evidence for the pathway: by sequence model

Sub-pathway: 5-amino-6-(D-ribitylamino)uracil from GTP
Step 1 of 4: GTP cyclohydrolase-2, gene ribA (STM1711), UniProt P66030, EC 3.5.4.25
  GTP + 4 H2O = 2,5-diamino-6-hydroxy-4-(5-phosphoribosylamino)-pyrimidine + formate + 2 phosphate + 3 H(+) [RHEA:23704]
  Cofactors: Zn(2+)
  Evidence for the pathway: by sequence model

Sub-pathway: riboflavin from 2-hydroxy-3-oxobutyl phosphate and 5-amino-6-(D-ribitylamino)uracil
Step 1 of 2: 6,7-dimethyl-8-ribityllumazine synthase, gene ribH (STM0417), UniProt P66038, EC 2.5.1.78
  (2S)-2-hydroxy-3-oxobutyl phosphate + 5-amino-6-(D-ribitylamino)uracil = 6,7-dimethyl-8-(1-D-ribityl)lumazine + phosphate + 2 H2O + H(+) [RHEA:26152]
  Function: Catalyzes the formation of 6,7-dimethyl-8-ribityllumazine by condensation of 5-amino-6-(D-ribitylamino)uracil with 3,4-dihydroxy-2-butanone 4-phosphate. This is the penultimate step in the biosynthesis of riboflavin (By similarity).
  Evidence for the pathway: experimental (PMID:21245535)
